Organism: Rhodococcus opacus B4
Source: RegPrecise 3
Regulator type: Transcription factor
Regulation mode: repressor
Size: 4 genes in 3 operons
Method: comparative genomics reconstruction; positions are relative to the first gene's start codon

Regulated operons:
Operon groS-groL
  Site: TTGGCACTCTCACGTATAGAGTGCCAA at -150 (score 7)
  groS (ROP_62490): Heat shock protein 60 family co-chaperone GroES
  groL (ROP_62500): Heat shock protein 60 family chaperone GroEL
Operon groL2
  Sites: CTTGCACTCACCCTGTTCGAGTGCTAA at -200 (score 6.3); TTGGCACTCGCCGCGGGTGAGTGCCAG at -165 (score 6.9)
  groL2 (ROP_18630): Heat shock protein 60 family chaperone GroEL
Operon COG2331
  Site: TTGGCACTGTCGGCTGTAGAGTGCTAA at -63 (score 6.8)
  COG2331 (ROP_56950): conserved hypothetical protein

Regulon: HrcA regulon
Biological process: Heat shock response
Effector: Heat shock
Regulator family: HrcA
Regulator locus tag: ROP_09680
Regulog: HrcA - Nocardiaceae
